Pathway figure: CGAS–STING signaling pathway drives neurological disease progression via multiple mechanisms
Paper: cGAS–STING signaling pathway as a therapeutic target in human diseases. Yang Xiao, et al. Chin Med J (Engl). 2025 Nov 21;138(24). PMC12721782, F4
Automatic matches of the figure's words to Homo sapiens gene names (unchecked): CGAS, IRF3, TBK1, IRF7, TNF

Caption: The cGAS–STING signaling pathway drives neurological disease progression via multiple mechanisms. Activation of the cGAS–STING signaling pathway contributes to the pathogenesis of multiple neurological disorders, including AD, PD, HD, A-T, ALS, TBI, IS, and AGS. Mitochondrial dysfunction, DNA damage, vesicular transport defects, and acute injury collectively activate the cGAS–STING signaling pathway, subsequently inducing type I interferon responses and inflammatory cascade activation. AD: Alzheimer’s disease; AGS: Aicardi–Goutières syndrome; A-T: Ataxia–telangiectasia; ALS: Amyotrophic lateral sclerosis; cGAMP: Cyclic GMP-AMP; cGAS: Cyclic GMP-AMP synthase; HD: Huntington’s disease; IRF: Interferon regulatory factor; IS: Ischemic stroke; PD: Parkinson’s disease; STING: Stimulator of interferon genes; TBI: Traumatic brain injury; TBK1: Tank binding kinase 1. Created with BioRender.com
